A KEGG module

## Reaction steps
1. L-Glutamate => gamma-L-Glutamyl-L-cysteine. ATP + L-Glutamate + L-Cysteine <=> ADP + Orthophosphate + gamma-L-Glutamyl-L-cysteine (R00894, EC 6.3.2.2); catalysed by glutamate---cysteine ligase (gshA, egtA, K01919), glutamate---cysteine ligase catalytic subunit (GCLC, K11204), glutamate---cysteine ligase regulatory subunit (GCLM, K11205). Genes: human GCLC, GCLM; budding yeast GSH1; Arabidopsis GSH1; E. coli gshA.
2. gamma-L-Glutamyl-L-cysteine => Glutathione. ATP + gamma-L-Glutamyl-L-cysteine + Glycine <=> ADP + Orthophosphate + Glutathione (R00497, EC 6.3.2.3); catalysed by glutathione synthase (gshB, K01920), glutathione synthase (GSS, K21456). Genes: human GSS; budding yeast GSH2; Arabidopsis GSH2; E. coli gshB.

## Required orthologs, block by block
1. [complex of glutamate---cysteine ligase catalytic subunit (GCLC, K11204) + glutamate---cysteine ligase regulatory subunit (GCLM, K11205)] or glutamate---cysteine ligase (gshA, egtA, K01919)
2. glutathione synthase (GSS, K21456) or glutathione synthase (gshB, K01920)

## Logical definition
(K11204+K11205,K01919) (K21456,K01920)

This module is Glutathione biosynthesis, glutamate => glutathione.
KEGG module M00118
Class: Pathway modules > Amino acid metabolism > Other amino acid metabolism

## Pathways
- Glutathione metabolism (map00480)
- Metabolic pathways (map01100)
- Biosynthesis of cofactors (map01240)
